Organism: Homo sapiens

Regulation collected from pathway and interaction resources:
SMAD7 (SMAD family member 7) activates [this gene product] [BioGRID, CancerCellMap, Cui2007, DIP, HINT, HPRD, InnateDB, IntAct, KEGG, Lit-BM-17, NetPath, SIGNOR, SPIKE, Wang; PMID 12519765, 11278251, 20937913, 22921829, 16720724, 24700460, 27292644, 12151385, 14722617, 15221015, 22152476, 22773947, 23959799, 19352540, 21791611]
TGFBR1 (TGF-beta receptor type-1) acts on [this gene product] [ACSN, NetPath, PhosphoPoint, Wang; PMID 15761148, 21572392, 22949611, 11278251, 15221015]
PARD6A (Partitioning defective 6 homolog alpha) activates [this gene product] [BioGRID, NetPath, SPIKE, SignaLink3; PMID 15761148, 21262463, 19114990, 23331499]
SMAD6 (SMAD family member 6) activates [this gene product] [BioGRID, HPRD, KEGG, SIGNOR, Wang; PMID 29950561, 11278251, 19561075]
CHEK1 (Serine/threonine-protein kinase Chk1) acts on [this gene product] [IntAct, REACH, Sparser; PMID 25249323, 33718111]
CUL1+RBX1+SKP1 complex inhibits [this gene product] [SIGNOR; PMID 21572392, 25721664]
AKT1 (RAC-alpha serine/threonine-protein kinase) activates [this gene product] [RLIMS-P, SIGNOR; PMID 27036023]
BIRC6+RPS27A complex activates [this gene product] [SIGNOR; PMID 34199813]
BIRC6+UBA52 complex activates [this gene product] [SIGNOR; PMID 34199813]
BIRC6+UBB complex activates [this gene product] [SIGNOR; PMID 34199813]
BIRC6+UBC complex activates [this gene product] [SIGNOR; PMID 34199813]
CDK14 (Cyclin-dependent kinase 14) acts on [this gene product] [HPRD, PhosphoPoint; PMID 15761153]
CDKL1 (Cyclin-dependent kinase-like 1) acts on [this gene product] [HPRD, PhosphoPoint; PMID 15761153]
CSNK2A2 (Casein kinase II subunit alpha') acts on [this gene product] [HPRD, PhosphoPoint; PMID 15761153]
FBXL15 (F-box/LRR-repeat protein 15) inhibits [this gene product] [IntAct, Lit-BM-17, SIGNOR; PMID 21572392]
FBXO3 (F-box only protein 3) inhibits [this gene product] [SIGNOR; PMID 25721664]
FKBP1A (Peptidyl-prolyl cis-trans isomerase FKBP1A) inhibits [this gene product] [InnateDB, Wang; PMID 16720724]
IRAK2 (Interleukin-1 receptor-associated kinase-like 2) acts on [this gene product] [HPRD, PhosphoPoint; PMID 15761153]
OXSR1 (Serine/threonine-protein kinase OSR1) acts on [this gene product] [HPRD, PhosphoPoint; PMID 15761153]
PAK1 (Serine/threonine-protein kinase PAK 1) acts on [this gene product] [HPRD, PhosphoPoint; PMID 15761153]
RIPK2 (Receptor-interacting serine/threonine-protein kinase 2) acts on [this gene product] [HPRD, PhosphoPoint; PMID 15761153]
RPS27A+UBE2A complex activates [this gene product] [SIGNOR; PMID 34199813]
RPS27A+UBE2B complex activates [this gene product] [SIGNOR; PMID 34199813]
RPS27A+UBE2C complex activates [this gene product] [SIGNOR; PMID 34199813]
RPS27A+UBE2D1 complex activates [this gene product] [SIGNOR; PMID 34199813]
RPS27A+UBE2D2 complex activates [this gene product] [SIGNOR; PMID 34199813]
RPS27A+UBE2D3 complex activates [this gene product] [SIGNOR; PMID 34199813]
RPS27A+UBE2D4 complex activates [this gene product] [SIGNOR; PMID 34199813]
RPS27A+UBE2E1 complex activates [this gene product] [SIGNOR; PMID 34199813]
RPS27A+UBE2E2 complex activates [this gene product] [SIGNOR; PMID 34199813]
RPS27A+UBE2E3 complex activates [this gene product] [SIGNOR; PMID 34199813]
RPS27A+UBE2G1 complex activates [this gene product] [SIGNOR; PMID 34199813]
RPS27A+UBE2G2 complex activates [this gene product] [SIGNOR; PMID 34199813]
RPS27A+UBE2H complex activates [this gene product] [SIGNOR; PMID 34199813]
RPS27A+UBE2I complex activates [this gene product] [SIGNOR; PMID 34199813]
RPS27A+UBE2J1 complex activates [this gene product] [SIGNOR; PMID 34199813]
RPS27A+UBE2J2 complex activates [this gene product] [SIGNOR; PMID 34199813]
RPS27A+UBE2K complex activates [this gene product] [SIGNOR; PMID 34199813]
RPS27A+UBE2L3 complex activates [this gene product] [SIGNOR; PMID 34199813]
RPS27A+UBE2L5 complex activates [this gene product] [SIGNOR; PMID 34199813]
RPS27A+UBE2L6 complex activates [this gene product] [SIGNOR; PMID 34199813]
RPS27A+UBE2M complex activates [this gene product] [SIGNOR; PMID 34199813]
RPS27A+UBE2N complex activates [this gene product] [SIGNOR; PMID 34199813]
RPS27A+UBE2NL complex activates [this gene product] [SIGNOR; PMID 34199813]
RPS27A+UBE2Q1 complex activates [this gene product] [SIGNOR; PMID 34199813]
RPS27A+UBE2Q2 complex activates [this gene product] [SIGNOR; PMID 34199813]
RPS27A+UBE2R2 complex activates [this gene product] [SIGNOR; PMID 34199813]
RPS27A+UBE2S complex activates [this gene product] [SIGNOR; PMID 34199813]
RPS27A+UBE2T complex activates [this gene product] [SIGNOR; PMID 34199813]
RPS27A+UBE2U complex activates [this gene product] [SIGNOR; PMID 34199813]
RPS27A+UBE2V1 complex activates [this gene product] [SIGNOR; PMID 34199813]
RPS27A+UBE2V2 complex activates [this gene product] [SIGNOR; PMID 34199813]
RPS27A+UBE2W complex activates [this gene product] [SIGNOR; PMID 34199813]
RPS27A+UBE2Z complex activates [this gene product] [SIGNOR; PMID 34199813]
STK35 (Serine/threonine-protein kinase 35) acts on [this gene product] [HPRD, PhosphoPoint; PMID 15761153]
UBA52+UBE2A complex activates [this gene product] [SIGNOR; PMID 34199813]
UBA52+UBE2B complex activates [this gene product] [SIGNOR; PMID 34199813]
UBA52+UBE2C complex activates [this gene product] [SIGNOR; PMID 34199813]
UBA52+UBE2D1 complex activates [this gene product] [SIGNOR; PMID 34199813]
UBA52+UBE2D2 complex activates [this gene product] [SIGNOR; PMID 34199813]
UBA52+UBE2D3 complex activates [this gene product] [SIGNOR; PMID 34199813]
UBA52+UBE2D4 complex activates [this gene product] [SIGNOR; PMID 34199813]
UBA52+UBE2E1 complex activates [this gene product] [SIGNOR; PMID 34199813]
UBA52+UBE2E2 complex activates [this gene product] [SIGNOR; PMID 34199813]
UBA52+UBE2E3 complex activates [this gene product] [SIGNOR; PMID 34199813]
UBA52+UBE2G1 complex activates [this gene product] [SIGNOR; PMID 34199813]
UBA52+UBE2G2 complex activates [this gene product] [SIGNOR; PMID 34199813]
UBA52+UBE2H complex activates [this gene product] [SIGNOR; PMID 34199813]
UBA52+UBE2I complex activates [this gene product] [SIGNOR; PMID 34199813]
UBA52+UBE2J1 complex activates [this gene product] [SIGNOR; PMID 34199813]
UBA52+UBE2J2 complex activates [this gene product] [SIGNOR; PMID 34199813]
UBA52+UBE2K complex activates [this gene product] [SIGNOR; PMID 34199813]
UBA52+UBE2L3 complex activates [this gene product] [SIGNOR; PMID 34199813]
UBA52+UBE2L5 complex activates [this gene product] [SIGNOR; PMID 34199813]
UBA52+UBE2L6 complex activates [this gene product] [SIGNOR; PMID 34199813]
UBA52+UBE2M complex activates [this gene product] [SIGNOR; PMID 34199813]
UBA52+UBE2N complex activates [this gene product] [SIGNOR; PMID 34199813]
UBA52+UBE2NL complex activates [this gene product] [SIGNOR; PMID 34199813]
UBA52+UBE2Q1 complex activates [this gene product] [SIGNOR; PMID 34199813]
UBA52+UBE2Q2 complex activates [this gene product] [SIGNOR; PMID 34199813]
UBA52+UBE2R2 complex activates [this gene product] [SIGNOR; PMID 34199813]
UBA52+UBE2S complex activates [this gene product] [SIGNOR; PMID 34199813]
UBA52+UBE2T complex activates [this gene product] [SIGNOR; PMID 34199813]
UBA52+UBE2U complex activates [this gene product] [SIGNOR; PMID 34199813]
UBA52+UBE2V1 complex activates [this gene product] [SIGNOR; PMID 34199813]
UBA52+UBE2V2 complex activates [this gene product] [SIGNOR; PMID 34199813]
UBA52+UBE2W complex activates [this gene product] [SIGNOR; PMID 34199813]
UBA52+UBE2Z complex activates [this gene product] [SIGNOR; PMID 34199813]
UBB+UBE2A complex activates [this gene product] [SIGNOR; PMID 34199813]
UBB+UBE2B complex activates [this gene product] [SIGNOR; PMID 34199813]
UBB+UBE2C complex activates [this gene product] [SIGNOR; PMID 34199813]
UBB+UBE2D1 complex activates [this gene product] [SIGNOR; PMID 34199813]
UBB+UBE2D2 complex activates [this gene product] [SIGNOR; PMID 34199813]
UBB+UBE2D3 complex activates [this gene product] [SIGNOR; PMID 34199813]
UBB+UBE2D4 complex activates [this gene product] [SIGNOR; PMID 34199813]
UBB+UBE2E1 complex activates [this gene product] [SIGNOR; PMID 34199813]
UBB+UBE2E2 complex activates [this gene product] [SIGNOR; PMID 34199813]
UBB+UBE2E3 complex activates [this gene product] [SIGNOR; PMID 34199813]
UBB+UBE2G1 complex activates [this gene product] [SIGNOR; PMID 34199813]
UBB+UBE2G2 complex activates [this gene product] [SIGNOR; PMID 34199813]
UBB+UBE2H complex activates [this gene product] [SIGNOR; PMID 34199813]
UBB+UBE2I complex activates [this gene product] [SIGNOR; PMID 34199813]
UBB+UBE2J1 complex activates [this gene product] [SIGNOR; PMID 34199813]
UBB+UBE2J2 complex activates [this gene product] [SIGNOR; PMID 34199813]
UBB+UBE2K complex activates [this gene product] [SIGNOR; PMID 34199813]
UBB+UBE2L3 complex activates [this gene product] [SIGNOR; PMID 34199813]
UBB+UBE2L5 complex activates [this gene product] [SIGNOR; PMID 34199813]
UBB+UBE2L6 complex activates [this gene product] [SIGNOR; PMID 34199813]
UBB+UBE2M complex activates [this gene product] [SIGNOR; PMID 34199813]
UBB+UBE2N complex activates [this gene product] [SIGNOR; PMID 34199813]
UBB+UBE2NL complex activates [this gene product] [SIGNOR; PMID 34199813]
UBB+UBE2Q1 complex activates [this gene product] [SIGNOR; PMID 34199813]
UBB+UBE2Q2 complex activates [this gene product] [SIGNOR; PMID 34199813]
UBB+UBE2R2 complex activates [this gene product] [SIGNOR; PMID 34199813]
UBB+UBE2S complex activates [this gene product] [SIGNOR; PMID 34199813]
UBB+UBE2T complex activates [this gene product] [SIGNOR; PMID 34199813]
UBB+UBE2U complex activates [this gene product] [SIGNOR; PMID 34199813]
UBB+UBE2V1 complex activates [this gene product] [SIGNOR; PMID 34199813]
UBB+UBE2V2 complex activates [this gene product] [SIGNOR; PMID 34199813]
UBB+UBE2W complex activates [this gene product] [SIGNOR; PMID 34199813]
UBB+UBE2Z complex activates [this gene product] [SIGNOR; PMID 34199813]
UBC+UBE2A complex activates [this gene product] [SIGNOR; PMID 34199813]
UBC+UBE2B complex activates [this gene product] [SIGNOR; PMID 34199813]
UBC+UBE2C complex activates [this gene product] [SIGNOR; PMID 34199813]
UBC+UBE2D1 complex activates [this gene product] [SIGNOR; PMID 34199813]
UBC+UBE2D2 complex activates [this gene product] [SIGNOR; PMID 34199813]
UBC+UBE2D3 complex activates [this gene product] [SIGNOR; PMID 34199813]
UBC+UBE2D4 complex activates [this gene product] [SIGNOR; PMID 34199813]
UBC+UBE2E1 complex activates [this gene product] [SIGNOR; PMID 34199813]
UBC+UBE2E2 complex activates [this gene product] [SIGNOR; PMID 34199813]
UBC+UBE2E3 complex activates [this gene product] [SIGNOR; PMID 34199813]
UBC+UBE2G1 complex activates [this gene product] [SIGNOR; PMID 34199813]
UBC+UBE2G2 complex activates [this gene product] [SIGNOR; PMID 34199813]
UBC+UBE2H complex activates [this gene product] [SIGNOR; PMID 34199813]
UBC+UBE2I complex activates [this gene product] [SIGNOR; PMID 34199813]
UBC+UBE2J1 complex activates [this gene product] [SIGNOR; PMID 34199813]
UBC+UBE2J2 complex activates [this gene product] [SIGNOR; PMID 34199813]
UBC+UBE2K complex activates [this gene product] [SIGNOR; PMID 34199813]
UBC+UBE2L3 complex activates [this gene product] [SIGNOR; PMID 34199813]
UBC+UBE2L5 complex activates [this gene product] [SIGNOR; PMID 34199813]
UBC+UBE2L6 complex activates [this gene product] [SIGNOR; PMID 34199813]
UBC+UBE2M complex activates [this gene product] [SIGNOR; PMID 34199813]
UBC+UBE2N complex activates [this gene product] [SIGNOR; PMID 34199813]
UBC+UBE2NL complex activates [this gene product] [SIGNOR; PMID 34199813]
UBC+UBE2Q1 complex activates [this gene product] [SIGNOR; PMID 34199813]
UBC+UBE2Q2 complex activates [this gene product] [SIGNOR; PMID 34199813]
UBC+UBE2R2 complex activates [this gene product] [SIGNOR; PMID 34199813]
UBC+UBE2S complex activates [this gene product] [SIGNOR; PMID 34199813]
UBC+UBE2T complex activates [this gene product] [SIGNOR; PMID 34199813]
UBC+UBE2U complex activates [this gene product] [SIGNOR; PMID 34199813]
UBC+UBE2V1 complex activates [this gene product] [SIGNOR; PMID 34199813]
UBC+UBE2V2 complex activates [this gene product] [SIGNOR; PMID 34199813]
UBC+UBE2W complex activates [this gene product] [SIGNOR; PMID 34199813]
UBC+UBE2Z complex activates [this gene product] [SIGNOR; PMID 34199813]
WEE1 (Wee1-like protein kinase) acts on [this gene product] [HPRD, PhosphoPoint; PMID 15761153]
Signalling regulators without a cited paper, each acts on [this gene product]: MAP2K3, MAP3K7, UHMK1, ULK4 [PhosphoPoint]
FOXO1 (Forkhead box protein O1) induces transcription of [this gene product] [SIGNOR; PMID 15125842, 21798082]
RUNX2 (Runt-related transcription factor 2) induces transcription of [this gene product] [ExTRI, NTNU.Curated; PMID 23042144, 24631292]
JUN (Transcription factor Jun) induces transcription of [this gene product] [ExTRI, NTNU.Curated; PMID 24631292]
hsa-miR-15b targets the mRNA of [this gene product] [miRTarBase; PMID 24435757]
hsa-miR-17-5p targets the mRNA of [this gene product] [miRTarBase; PMID 21898695]
hsa-miR-497 targets the mRNA of [this gene product] [miRTarBase; PMID 24858688]
hsa-miR-503 targets the mRNA of [this gene product] [miRTarBase; PMID 33872218]
hsa-miR-516a-5p targets the mRNA of [this gene product] [miRTarBase; PMID 33377649]
Phosphorylation at Thr145 by AKT1 [RLIMS-P, SIGNOR; PMID 27036023]
Polyubiquitination at Lys355 by SKP1 [SIGNOR; PMID 21572392]; RBX1 [SIGNOR; PMID 21572392]; CUL1 [SIGNOR; PMID 21572392]
Polyubiquitination at Lys357 by SKP1 [SIGNOR; PMID 21572392]; RBX1 [SIGNOR; PMID 21572392]; CUL1 [SIGNOR; PMID 21572392]
Binding partners, no direction known: OCLN [ACSN, HPRD; PMID 15761148, 21572392, 22949611, 15761153]; PLEKHO1 [HINT, HPRD, IntAct; PMID 18641638, 20484049, 20580715, 23032291, 15761153, 21382345]; [this gene product] [CancerCellMap, HINT, Lit-BM-17, NetPath; PMID 12519765, 17996703, 18641638, 19318350, 22152476, 22496338, 22921829, 24821572, 26949039, 28063214, 28169289, 30587574, 31628949, 11278251, 15221015]; SPART [HINT, Lit-BM-17; PMID 19307600, 20804422, 33961781]; SQSTM1 [HPRD, InnateDB; PMID 15761153]; TGFB1 [ACSN, Wang; PMID 15761148, 21572392, 22949611]; TRAF4 [HINT, Lit-BM-17; PMID 19937093, 23973329]; XPO1 [CancerCellMap, Cui2007, HPRD, NetPath, Wang; PMID 12519765]

Intercellular roles and location: intracellular, plasma membrane
NetPath pathways: Transforming growth factor beta (TGF-beta) receptor
SignaLink pathways: TGF; WNT

Target: SMURF1
Identifier: Q9HCE7
Protein name: E3 ubiquitin-protein ligase SMURF1